Organism: Streptococcus mutans serotype c (strain ATCC 700610 / UA159)

Sub-pathway: L-homoserine from L-aspartate
Step 2 of 3: Aspartate-semialdehyde dehydrogenase, gene asd (SMU_989), UniProt P10539, EC 1.2.1.11
  L-aspartate 4-semialdehyde + phosphate + NADP(+) = 4-phospho-L-aspartate + NADPH + H(+) [RHEA:24284]
  Evidence for the pathway: by sequence model

Sub-pathway: L-methionine from L-homocysteine (MetE route)
Step 1 of 1: 5-methyltetrahydropteroyltriglutamate--homocysteine methyltransferase, gene metE (SMU_873), UniProt Q8CWX6, EC 2.1.1.14
  5-methyltetrahydropteroyltri-L-glutamate + L-homocysteine = tetrahydropteroyltri-L-glutamate + L-methionine [RHEA:21196] PMID:21840320
  Cofactors: Zn(2+)
  Evidence for the pathway: experimental (PMID:21840320)

Sub-pathway: O-acetyl-L-homoserine from L-homoserine
Step 1 of 1: Homoserine O-acetyltransferase, gene metAA (SMU_1466), UniProt Q8DT96, EC 2.3.1.31
  L-homoserine + acetyl-CoA = O-acetyl-L-homoserine + CoA [RHEA:13701]
  Location: Cytoplasm
  Evidence for the pathway: by sequence model

Pathway: L-methionine biosynthesis via de novo pathway (amino-acid biosynthesis) in Streptococcus mutans serotype c (strain ATCC 700610 / UA159).
